hsa-miR-4300
Homo sapiens, miRTarBase

Content: experimentally tested microRNA to target interactions; genes are those of the organism named

Weak evidence from HITS-CLIP, PMID 19536157 (2):
NUP98, NPTX2

Weak evidence from HITS-CLIP, PMID 23313552 (5):
SCD, C14orf119, NIF3L1, FOLR1, ASXL2

Weak evidence from HITS-CLIP, PMID 23824327 (15):
- NEGR1 (neuronal growth regulator 1)
- MARCHF6 (membrane associated ring-CH-type finger 6)
- TIMM50 (translocase of inner mitochondrial membrane 50)
- PKD1 (polycystin 1, transient receptor potential channel interacting)
- TNS4 (tensin 4)
- PRECSIT (p53 regulated carcinoma associated Stat3 activating long intergenic non-protein coding transcript)
- TLN1 (talin 1)
- ANKFY1 (ankyrin repeat and FYVE domain containing 1)
- TTC9C (tetratricopeptide repeat domain 9C)
- ZFAND4 (zinc finger AN1-type containing 4)
- HIVEP3 (HIVEP zinc finger 3)
- PAQR5 (progestin and adipoQ receptor family member 5)
- PKHD1 (PKHD1 ciliary IPT domain containing fibrocystin/polyductin)
- EXTL3 (exostosin like glycosyltransferase 3)
- NCKIPSD (NCK interacting protein with SH3 domain)

Weak evidence from HITS-CLIP, PMID 24906430 (1):
BICD2

Weak evidence from HITS-CLIP, PMID 28735896 (5):
APOM, KCNK5, LAD1, LHFPL4, PPIL6

Weak evidence from PAR-CLIP, PMID 20371350 (2):
- VAV2 (vav guanine nucleotide exchange factor 2)
- CACNA1C (calcium voltage-gated channel subunit alpha1 C)

Weak evidence from PAR-CLIP, PMID 21572407 (1):
NUCKS1

Weak evidence from PAR-CLIP, PMID 22012620 (5):
HAUS3, SELENOS, MBOAT2, HMGA1, AP1G1

Weak evidence from PAR-CLIP, PMID 22100165 (2):
- UBE2D3 (ubiquitin conjugating enzyme E2 D3)
- TCN2 (transcobalamin 2)

Weak evidence from PAR-CLIP, PMID 23592263 (21):
- TPD52L2 (TPD52 like 2)
- ERC1 (ELKS/RAB6-interacting/CAST family member 1)
- IFNLR1 (interferon lambda receptor 1)
- NFASC (neurofascin)
- AVL9 (AVL9 cell migration associated)
- IL2RB (interleukin 2 receptor subunit beta)
- MAT1A (methionine adenosyltransferase 1A)
- MSN (moesin)
- RPRM (reprimo, TP53 dependent G2 arrest mediator homolog)
- LIMD1 (LIM domain containing 1)
- RPL22 (ribosomal protein L22)
- EFTUD2 (elongation factor Tu GTP binding domain containing 2)
- SETD1B (SET domain containing 1B, histone lysine methyltransferase)
- BAK1 (BCL2 antagonist/killer 1)
- TBL1XR1 (TBL1X/Y related 1)
- SLC47A1 (solute carrier family 47 member 1)
- HDGF (heparin binding growth factor)
- GLG1 (golgi glycoprotein 1)
- RASL10B (RAS like family 10 member B)
- PARD6B (par-6 family cell polarity regulator beta)
- MAP3K2 (mitogen-activated protein kinase kinase kinase 2)

Weak evidence from PAR-CLIP, PMID 23708386 (2):
IL5RA, ZNF662

Weak evidence from PAR-CLIP, PMID 24398324 (1):
E2F6

Weak evidence from PAR-CLIP, PMID 26701625 (27):
- MAPKAPK2 (MAPK activated protein kinase 2)
- MICOS10-NBL1 (MICOS10-NBL1 readthrough)
- PYCR1 (pyrroline-5-carboxylate reductase 1)
- NACC1 (nucleus accumbens associated 1)
- ABL1 (ABL proto-oncogene 1, non-receptor tyrosine kinase)
- CAMTA2 (calmodulin binding transcription activator 2)
- ZNF469 (zinc finger protein 469)
- ARL8A (ARF like GTPase 8A)
- SPRY4 (sprouty RTK signaling antagonist 4)
- CHCHD10 (coiled-coil-helix-coiled-coil-helix domain containing 10)
- SMCR8 (SMCR8-C9orf72 complex subunit)
- DBNDD1 (dysbindin domain containing 1)
- CHERP (calcium homeostasis endoplasmic reticulum protein)
- ADGRG1 (adhesion G protein-coupled receptor G1)
- HOXA7 (homeobox A7)
- HSP90AB1 (heat shock protein 90 alpha family class B member 1)
- FIBCD1 (fibrinogen C domain containing 1)
- CBX6 (chromobox 6)
- RUSF1 (RUS family member 1)
- PTPA (protein phosphatase 2 phosphatase activator)
- ELFN2 (extracellular leucine rich repeat and fibronectin type III domain containing 2)
- ANKRD52 (ankyrin repeat domain 52)
- RELA (RELA proto-oncogene, NF-kB subunit)
- NBL1 (NBL1, DAN family BMP antagonist)
- WASF2 (WASP family member 2)
- KMT2D (lysine methyltransferase 2D)
- HS6ST1 (heparan sulfate 6-O-sulfotransferase 1)

Weak evidence from PAR-CLIP, PMID 27292025 (3):
- GPRC5B (G protein-coupled receptor class C group 5 member B)
- HMGN2 (high mobility group nucleosomal binding domain 2)
- MCFD2 (multiple coagulation factor deficiency 2, ER cargo receptor complex subunit)
